Slc13a1 (MGI:MGI:1859937)
Organism: Mus musculus
Type: Gene Ontology causal activity model

Annotated activities:
- Slc13a1 acts causally upstream of or within sulfate transmembrane transport [direct assay: PMID 10766815]
- Slc13a1 has secondary active sulfate transmembrane transporter activity [direct assay: PMID 10766815]
Other statements:
- Slc13a1 (located in plasma membrane) [sequence similarity: PMID 10766815]